Hnrnpa3 (heterogeneous nuclear ribonucleoprotein A3)
Mus musculus, PhosphoSitePlus regulatory sites

Protein type: RNA splicing; RNA-binding; Spliceosome
UniProt: Q8BG05

Modified sites with a known effect (1):
- S359 phosphorylation: FGGRSSGsPYGGGYG | function: molecular association, regulation | other binding: RNA (disrupted) | PMID 20885981
